A view of metabolic pathway of DdlA and LysA leading to peptidoglycan biosynthesis
The Biological Properties and Potential Interacting Proteins of d-Alanyl-d-alanine Ligase A from Mycobacterium tuberculosis. Shufeng Yang, et al. Molecules. 2018 Feb;23(2):324. PMC6017538, Figure 7

A view of metabolic pathway of DdlA and LysA leading to peptidoglycan biosynthesis. The pathway was summarized from the KEGG website (http://www.kegg.jp/kegg-bin/highlight_pathway?scale=1.0&map=mtu00300&keyword=lysA and http://www.kegg.jp/kegg-bin/highlight_pathway?scale=1.0&map=mtu01502&keyword=ddlA). Single lines represent the proceeding individual biosynthesis pathway catalyzed by the highlighted gene products. Dashed lines represent a series of successive biosynthesis pathways. Round nodes displayed metabolite intermediates. The genes associated with individual reaction were highlighted in grey color.

Text mining of the figure suggests these Homo sapiens genes: TRIM54
